Pathway figure: Saponins activate the TLRs signaling pathway through TLRs, upregulate class I and II MHC molecules in APCs, and promote antigen capture, processing, and presentation
Paper: Potential Immunoregulatory Mechanism of Plant Saponins: A Review. Liuhong Shen, et al. Molecules. 2024 Jan;29(1). PMC10780299, F3
Possible Homo sapiens genes, matched automatically to the figure's text: CD86, CD80, CD4, CD28, APC

Caption: Saponins activate the TLRs signaling pathway through TLRs, upregulate class I and II MHC molecules in APCs, and promote antigen capture, processing, and presentation. (The figure was created using BioRender)
